Organism: Homo sapiens

Regulation collected from pathway and interaction resources:
1. NOTCH1 (Neurogenic locus notch homolog protein 1) activates [this gene product] [ACSN, Wang; PMID 21828089]
2. RBPJ (Recombining binding protein suppressor of hairless) activates [this gene product] [ACSN, Wang; PMID 21828089]
3. Signalling regulators without a cited paper, each activates [this gene product]: TP73 [Wang]
4. NOTCH1 (Neurogenic locus notch homolog protein 1) induces transcription of [this gene product] [GOA, Pavlidis2021, TFactS; PMID 11095750, 11486044, 11486045, 11741889, 11971902, 12814948, 20007915]
5. RBPJ (Recombining binding protein suppressor of hairless) induces transcription of [this gene product] [ExTRI, GOA, HOCOMOCO, KEGG, TFactS, DoRothEA confidence A; PMID 11095750, 11486044, 11486045, 11741889, 11971902, 12814948, 17685488]
6. NR2F2 (COUP transcription factor 2) represses transcription of [this gene product] [ARACNe-GTEx, ExTRI, Pavlidis2021, TRRUST, DoRothEA confidence D; PMID 23345397, 23725765, 23744056]
7. FOXC1 (Forkhead box protein C1) induces transcription of [this gene product] [ExTRI, GEREDB, NTNU.Curated; PMID 18545664]
8. FOXC2 (Forkhead box protein C2) induces transcription of [this gene product] [ExTRI, GEREDB, NTNU.Curated; PMID 18545664]
9. FOXP3 (Forkhead box protein P3) regulates transcription of [this gene product] [HTRIdb; PMID 20554955]
10. hsa-miR-599 targets the mRNA of [this gene product] [miRTarBase; PMID 31565805]
11. Binding partners, no direction known: HDAC1 [HPRD, SPIKE; PMID 11486045, 16189514]; HES1 [Cui2007, HPRD, NetPath, SPIKE, Wang; PMID 11486045]; HEY1 [HINT, IntAct; PMID 19802006, 27129302, 33961781, 34819669]; [this gene product] [HPRD, NetPath; PMID 11486045]; NCOR1 [Cui2007, HPRD, NetPath, SPIKE, Wang; PMID 11486045, 16713569]; PLSCR1 [HPRD, SPIKE; PMID 16189514, 16713569]; SIN3A [Cui2007, HPRD, NetPath, SPIKE, Wang; PMID 11486045]; SIRT1 [HPRD, SPIKE; PMID 12535671, 16189514]; TRAF1 [HuRI, IntAct; PMID 25416956, 32296183]

Intercellular roles and location: intracellular
NetPath pathways: Notch

Target: HEY2
Identifier: Q9UBP5
Protein name: Hairy/enhancer-of-split related with YRPW motif protein 2